ThiR regulon
Pyrococcus abyssi GE5, RegPrecise 3

Biological process: Thiamine transport; Thiamine biosynthesis
Effector: Thiamine phosphate
Regulator family: [Other]
Regulator locus tag: PAB0877
Regulog: ThiR - Thermococcales
Regulator type: Transcription factor
Regulation mode: repressor
Size: 9 genes in 4 operons
Method: comparative genomics reconstruction; positions are relative to the first gene's start codon

Regulated operons:
Operon thiB
  Site: AAAATCTTATTTT at -37 (score 4.1)
  thiB (PAB1835): Thiamin ABC transporter, substrate-binding component
Operon tenA1-tenA2-cytX-thiM-thiE-thiDN
  Site: ATAACCAAGTTTT at -70 (score 5.1)
  tenA1 (PAB1641): Thiaminase II (EC 3.5.99.2)
  tenA2 (PAB1642): Thiaminase II (EC 3.5.99.2)
  cytX (PAB1643): Hydroxymethylpyrimidine transporter CytX
  thiM (PAB2432): Hydroxyethylthiazole kinase (EC 2.7.1.50)
  thiE (PAB1645): Thiamin-phosphate pyrophosphorylase (EC 2.5.1.3)
  thiDN (PAB1646): Phosphomethylpyrimidine kinase (EC 2.7.4.7) / Thiamin-phosphate synthase ThiN (EC 2.5.1.3)
Operon thiC
  Site: ATTACTTGGTTTT at -38 (score 4.4)
  thiC (PAB1930): Thiamin biosynthesis protein ThiC
Operon thi4
  Sites: ATAACAAAGTTTT at -47 (score 5.2); AAAACTAAGTTTT at -26 (score 5.6)
  thi4 (PAB0536): Thiazole biosynthetic enzyme Thi4
